Regulation of Homotypic Cell-Cell Adhesion

Organism: Homo sapiens
Source: Reactome R-HSA-9759476; GO: regulation of homotypic cell-cell adhesion (GO:0034110)

Parent pathway: Adherens junctions interactions
Sub-pathways:
- Regulation of Expression and Function of Type I Classical Cadherins
- Regulation of Expression and Function of Type II Classical Cadherins

Adherens junctions depend on formation of dimers between extracellular domains of cadherins presented on the surface of neighboring apposed cells, bridging the intermembrane space. The cadherin dimers are stabilized by interaction of intracellular domains of cadherins with cytoplasmic catenins that further associate with cytoskeletal proteins, such as actin and microtubules. The dimers are largely homotypic (homophilic), involving identical cadherin proteins, but heterotypic (heterophilic) interactions, involving different cadherin proteins, also occur. Heterotypic cadherin interactions contribute to formation of asymmetric adherens junctions which may serve to sense differences in cytoskeletal geometry between neighboring cells during development. One mechanism for regulation of homotypic cell-cell adhesion is the regulation of expression of cadherin genes. For review, refer to Yap et al. 1997, Meng and Takeichi 2009, Brasch et al. 2012, Malinova and Huveneers 2018).
Cadherins are a family of evolutionarily conserved calcium-dependent single-pass transmembrane proteins characterized by the presence of an N-terminal ectodomain composed of tandem extracellular cadherin (EC) repeats that engage in extracellular interactions mediating cell-cell adhesion through dimerization, and a C-terminal cytoplasmic tail that interacts with catenins and links extracellular adhesion to the cytoskeleton. Based on their sequence similarity, cadherins can be grouped into type I classical cadherins, type II classical cadherins, clustered and non-clustered protocadherins, 7D cadherins, and CELSR cadherins; CDH13 and CDH26 have not been grouped so far. Type I and II classical cadherins are comprised of five extracellular cadherin (EC) repeats in their ectodomains. The first, membrane distal cadherin repeat (EC1) of type I classical cadherins possesses a conserved tryptophan residue at position 2, while the EC1 of type II classical cadherins has two conserved tryptophan residues, at positions 2 and 4. The conserved tryptophan residues are involved in dimerization. 7D cadherins have 7 cadherin repeats in their ectodomains and a conserved tryptophan residue in the third cadherin repeat. CELSR cadherins possess 6-9 cadherin repeats in their ectodomains and no conserved tryptophan residues. Calcium ions bind to cadherins at conserved sites in between consecutive EC repeats, commonly each site binding three calcium ions (Ca2+), and plays an important role in formation of strand-swapped trans dimers in classical cadherins, and protein rigidity in others. For review, refer to Brasch et al. 2012, Gul et al. 2017.
PMID: 20457565, 29195724, 22555008, 9442870, 28268172

Participating genes (sub-pathways included) (188): ADAM19, ADAM33, ADRM1, AGO1, AGO2, AGO3, AGO4, AMOT, ANGPTL4, ANK3, ARHGAP32, ARID1A, BANP, BHLHE22, CANX, CBLL1, CDH1, CDH11, CDH19, CDH24, CDH8, CSNK2A1, CSNK2A2, CSNK2A3, CSNK2B, CTBP1, CTBP2, CTNNA1, CTNNB1, CTNND1, CTSB, CTSL, CTSS, DAD1, DDOST, DNM2, DNTTIP1, EED, EPS15, EZH2, FOXA2, FOXF1, FOXJ2, FOXP2, FOXQ1, FURIN, FYN, GANAB, H2AB1, H2AC14, H2AC18, H2AC20, H2AC4, H2AC6, H2AC7, H2AJ, H2AX, H2AZ2, H2BC1, H2BC11, H2BC12, H2BC12L, H2BC13, H2BC14, H2BC15, H2BC17, H2BC21, H2BC26, H2BC3, H2BC4, H2BC5, H2BC9, H3-3A, H3C1, H3C15, H4C1, HDAC1, HDAC2, HEYL, HOXC8, ILF3, JUP, KDM1A, KLF4, KLF9, KMT5A, MAPK1, MAPK3, MCRIP1, MDM2, MIR10B, MIR200C, MIR451A, MIR9-1, MIR9-2, MIR9-3, MOGS, MOV10, MPHOSPH8, MTBP, MYC, MYCN, OST4, OSTC, PCSK6, PCSK7, PIP5K1C, PKM, POMT1, POMT2, PRDM8, PRKCSH, PSMA1, PSMA2, PSMA3, PSMA4, PSMA5, PSMA6, PSMA7, PSMB1, PSMB2, PSMB3, PSMB4, PSMB5, PSMB6, PSMB7, PSMC1, PSMC2, PSMC3, PSMC4, PSMC5, PSMC6, PSMD1, PSMD11, PSMD12, PSMD13, PSMD14, PSMD2, PSMD3, PSMD6, PSMD7, PSMD8, RACK1, RB1, RBBP4, RBBP7, RPN1, RPN2, RPS27A, SEC11A, SEC11C, SEM1, SIRT1, SMARCA4, SNAI1, SNAI2, SOX10, SP1, SPCS1, SPCS2, SPCS3, SRC, STRAP, STT3A, SUZ12, TCF12, TCF3, TFAP2A, TGIF2, TLE1, TMEM258, TNRC6A, TNRC6B, TNRC6C, TWIST1, TWIST2, UBA52, UBB, UBC, UCA1, VCL, WT1, ZBTB33, ZC3H12A, ZEB1, ZEB2, ZMYM2, ZNF217